Liver Cell-Derived Microparticles Activate Hedgehog Signaling and Alter Gene Expression in Hepatic Endothelial Cells
Liver Cell-Derived Microparticles Activate Hedgehog Signaling and Alter Gene Expression in Hepatic Endothelial Cells. Rafal P. Witek, et al. Gastroenterology. ;136(1):320-330.e2. PMC3724240, F7

Healthy livers contain large numbers of ductular cells, quiescent hepatic stellate cells and fenestrated SEC. The latter two cell types express Hedgehog interacting protein (Hip), which antagonizes the actions of the small amounts of Shh or Ihh that are released from rare immature ductular-type progenitor-cells and MF-HSCs that exist in uninjured livers. Liver injury represses Hip and activates ductular-type progenitor cells to produce PDGF-BB. PDGF-BB stimulates the accumulation of MF-HSCs, and induces production of Hh ligands by both MF-HSCs and ductular-type progenitor cells. Hh ligands promote proliferation and inhibit apoptosis of these cell types, expanding their numbers. This contributes to liver fibrosis and parenchymal nodularity. The MF-HSCs and ductulartype progenitor cells also release increased number of membranous exosome-enriched microparticles that contain Hh ligands. These interact with neighboring SEC and induce Hh-dependent changes in sinusoidal gene expression that result in capillarization and the release of vasoactive factors, such as nitric oxide (NO), that promote vascular remodeling. Therefore, Hh pathway activation during liver injury contributes to tissue remodeling that occurs in cirrhosis.

Automatic matches of the figure's words to Homo sapiens gene names (unchecked): IHH, PDGFB, SHH
